PLCB3 (Homo sapiens): relations recorded in HumanCyc
These relations were computed from reaction records, so a cited paper may support only one of the underlying steps.

PLCB3 catalyses a step that follows the step catalysed by INPP5B [PMID 1644792, 1718960, 2167438, 7607669, 7612006, 7633416 and 21 more]; INPP5E [PMID 1644792, 2167438, 7607669, 7612006, 7633416, 7721860 and 20 more]; INPP5F [PMID 11274189]; INPP5J [PMID 10593988]; INPP5K [PMID 10753883]; OCRL [PMID 1644792, 2167438, 7607669, 7612006, 7633416, 7721860 and 20 more]; SYNJ1 [PMID 1644792, 2167438, 7607669, 7612006, 7633416, 7721860 and 21 more]; SYNJ2 [PMID 1644792, 2167438, 7607669, 7612006, 7633416, 7721860 and 21 more]; TPTE2.
PLCB3 catalyses a step that precedes the step catalysed by AGK; CEPT1 [PMID 1644792, 2167438, 7607669, 7612006, 7633416, 7789993 and 17 more]; DAGLA [PMID 1333955, 1374290, 1376928, 1599430, 1644792, 1705565 and 23 more]; DAGLB [PMID 1333955, 1374290, 1376928, 1599430, 1644792, 1705565 and 23 more]; DGAT1 [PMID 1644792, 2167438, 7607669, 7612006, 7633416, 7789993 and 17 more]; DGAT2 [PMID 1644792, 2167438, 7607669, 7612006, 7633416, 7789993 and 17 more]; DGKA [PMID 1333955, 1374290, 1376928, 1599430, 1644792, 1705565 and 40 more]; DGKB [PMID 1333955, 1374290, 1376928, 1599430, 1644792, 1705565 and 40 more]; DGKD [PMID 1333955, 1374290, 1376928, 1599430, 1644792, 1705565 and 40 more]; DGKE [PMID 1333955, 1374290, 1376928, 1599430, 1644792, 1705565 and 24 more]; DGKG [PMID 1333955, 1374290, 1376928, 1599430, 1644792, 1705565 and 40 more]; DGKH [PMID 1333955, 1374290, 1376928, 1599430, 1644792, 1705565 and 40 more]; DGKI [PMID 1333955, 1374290, 1376928, 1599430, 1644792, 1705565 and 40 more]; DGKK [PMID 1333955, 1374290, 1376928, 1599430, 1644792, 1705565 and 24 more]; DGKQ [PMID 1333955, 1374290, 1376928, 1599430, 1644792, 1705565 and 40 more]; DGKZ [PMID 1333955, 1374290, 1376928, 1599430, 1644792, 1705565 and 40 more]; INPP1 [PMID 1644792, 2167438, 2906139, 7607669, 7612006, 7633416 and 18 more]; INPP5F; LIPE [PMID 8812477]; MOGAT1; MOGAT3; SELENOI [PMID 1644792, 2167438, 7607669, 7612006, 7633416, 7789993 and 17 more].
PLCB3 controls consumption of 1-phosphatidyl-1D-myo-inositol 4-phosphate.
PLCB3 controls production of 1D-myo-inositol 1,4-bisphosphate(4-) [PMID 1644792, 2167438, 7607669, 7612006, 7633416, 7789993 and 16 more].